Farnesyl to CoQ10 metabolism
Organism: Homo sapiens. WikiPathways WP5274.
Classified as: classic metabolic pathway; metabolic pathway of cofactors, vitamins, nutrients; isoprenoid biosynthetic pathway

Coenzyme Q (ubiquinone or CoQ) is an essential lipid in electron transport and an important antioxidant. CoQ synthesis derives from the isoprene biosynthetic pathway in human and yeast cells. There is interest in the use of CoQ10 in particular for the treatment of mitochondrial disorders and neurodegenerative diseases [PMID: 17973981].

Interactions:
- Tyrosine is converted to 4OH-phenylpyruvate (PMID 12803831)
- 4OH-phenylpyruvate is converted to 4OH-phenyllactate (PMID 12803831)
- 4OH-phenyllactate is converted to 4OH-Cinnamate (PMID 12803831)
- 4OH-Cinnamate is converted to 4OH-benzoate (PMID 12803831)
- 4OH-benzoate is converted to Decaprenyl-4OH-benzoate (also taking part, side not shown in the drawing: Decarprenyl-PP; PMID 12803831)
- Decaprenyl-4OH-benzoate is converted to CoQ10 (dashed line)
- CoQ10 leads to [Riboflavin and CoQ metabolism] (dashed line)
- [Mevalonate pathway] leads to Farnesyl-PP (dashed line)
- Farnesyl-PP is converted to Decarprenyl-PP (catalysed by Trans-prenyl transferase; PMID 12803831)

Metabolites: Decaprenyl-4OH-benzoate (PubChem-compound 6454686), Tyrosine (CHEBI:18186), Decarprenyl-PP (PubChem-compound 46173330), Farnesyl-PP (ChEBI 175763), 4OH-Cinnamate (PubChem-compound 637542), CoQ10 (CHEBI:46245), 4OH-phenyllactate (HMDB0000755), 4OH-phenylpyruvate (CHEBI:15999), 4OH-benzoate (PubChem-compound 135)

Linked pathways: Mevalonate pathway; Riboflavin and CoQ metabolism
Notes on components:
- Decaprenyl-4OH-benzoate: AKA Decaprenyl-4-hydroxybenzoate
- Decarprenyl-PP: AKA decarprenyl pyrophosphate
- 4OH-Cinnamate: AKA 4-Hydroxycinnamic acid
- Trans-prenyl transferase: Might be 2.5.1.90 and/or 2.5.1.91
- 4OH-phenyllactate: AKA 4-Hydroxyphenyllactate
- 4OH-phenyllactate: Hydroxyphenyllactic acid is a tyrosine metabolite. It is carcinogenic. The level of hydroxyphenyllactic acid is elevated in patients with deficiency of the enzyme p-hydroxyphenylpyruvate oxidase (EC 1.14.2.2) PMID:4720815]
- 4OH-phenylpyruvate: AKA 4-Hydroxyphenylpyruvic acid (4-HPPA)
- 4OH-benzoate: AKA 4-Hydroxybenzoic acid
Literature for components:
- Decaprenyl-4OH-benzoate: PMID 12803831
- Tyrosine: PMID 12803831
- Decarprenyl-PP: PMID 12803831
- Farnesyl-PP: PMID 12803831
- 4OH-Cinnamate: PMID 12803831
- 4OH-phenyllactate: PMID 12803831
- 4OH-phenylpyruvate: PMID 12803831
- 4OH-benzoate: PMID 12803831
References:
- Iain P Hargreaves (2003) Ubiquinone: cholesterol's reclusive cousin Ann Clin Biochem.. PMID 12803831
- Manuel J Acosta Lopez et al. (2019) Vanillic Acid Restores Coenzyme Q Biosynthesis and ATP Production in Human Cells Lacking COQ6 Oxid Med Cell Longev .. PMID 31379988